Cholesteryl Ester Storage Disease (SMP0000508, PW000484)

Organism: Homo sapiens
Category: Metabolite Pathway / Disease

Description:
Lysosomal acid lipase deficiency, also called cholesteryl ester storage disease [CESD], LIPA deficiency or Wolman disease, is a rare autosomal recessive inborn error of metabolism. It's caused by not enough lysosomal acid lipase enzyme is produced at lysosome, which act to break down the fatty material. Lysosomal acid lipase enzyme catalyzes the conversion of cholesterol and fatty acid into cholesterol ester. This disorder is characterized by a large accumulation of cholesterol in the endoplasmic reticulum (ER). Symptoms of the disorder include vomiting, diarrhea, weight loss (i.e. feeding difficulties) and swelling of the abdomen. Lysosomal acid lipase deficiency can be treated with sebelipase alfa.

Reactions:
1. 2 Acetyl-CoA <=> Acetoacetyl-CoA + Coenzyme A; catalysed by Acetyl-CoA acetyltransferase, cytosolic (ACAT2); EC 2.3.1.9; in Cytoplasm
2. Water + Acetoacetyl-CoA + Acetyl-CoA => 3-Hydroxy-3-methylglutaryl-CoA + Coenzyme A; in Cytoplasm
3. 3-Hydroxy-3-methylglutaryl-CoA + NADPH => NADP + Mevalonic acid + Coenzyme A; catalysed by 3-hydroxy-3-methylglutaryl-coenzyme A reductase (HMGCR); EC 1.1.1.34; in Endoplasmic Reticulum
4. Adenosine triphosphate + Mevalonic acid => Mevalonic acid-5P + Adenosine diphosphate; catalysed by Mevalonate kinase (MVK); EC 2.7.1.36; in Cytoplasm
5. Adenosine triphosphate + Mevalonic acid-5P => (S)-5-Diphosphomevalonic acid + Adenosine diphosphate; catalysed by Phosphomevalonate kinase (PMVK); EC 2.7.4.2; in Peroxisome
6. Adenosine triphosphate + (S)-5-Diphosphomevalonic acid => Carbon dioxide + Isopentenyl pyrophosphate + Adenosine diphosphate + Phosphate; catalysed by Diphosphomevalonate decarboxylase (MVD); EC 4.1.1.33; in Cytoplasm
7. Isopentenyl pyrophosphate <=> Dimethylallylpyrophosphate; catalysed by Isopentenyl-diphosphate Delta-isomerase 1 (IDI1); EC 5.3.3.2; in Peroxisome
8. Dimethylallylpyrophosphate + Isopentenyl pyrophosphate => Geranyl-PP + Pyrophosphate; catalysed by Farnesyl pyrophosphate synthase (FDPS), Geranylgeranyl pyrophosphate synthase (GGPS1); in Cytoplasm
9. Isopentenyl pyrophosphate + Geranyl-PP => Farnesyl pyrophosphate + Pyrophosphate; catalysed by Geranylgeranyl pyrophosphate synthase (GGPS1), Farnesyl pyrophosphate synthase (FDPS); in Cytoplasm
10. 2 Farnesyl pyrophosphate + NADPH => Squalene + 2 Pyrophosphate + NADP; catalysed by Squalene synthase (FDFT1); EC 2.5.1.21; in Endoplasmic Reticulum Membrane
11. Oxygen + Squalene + NADPH => Water + (S)-2,3-Epoxysqualene + NADP; catalysed by Squalene monooxygenase (SQLE); EC 1.14.13.132; in Endoplasmic Reticulum Membrane
12. (S)-2,3-Epoxysqualene => Lanosterol; catalysed by Lanosterol synthase (LSS); EC 5.4.99.7; in Cytoplasm
13. Lanosterol + NADPH <=> 24,25-Dihydrolanosterol + NADP; catalysed by Delta(24)-sterol reductase (DHCR24); EC 1.3.1.72; in Endoplasmic Reticulum Membrane
14. Lanosterol + 3 Oxygen + 3 NADPH => 4 Water + Formic acid + 4,4-Dimethylcholesta-8,14,24-trienol + 3 NADP; catalysed by Lanosterol 14-alpha demethylase (CYP51A1); EC 1.14.13.70; in Endoplasmic Reticulum Membrane
15. NADPH + 4,4-Dimethylcholesta-8,14,24-trienol => 4,4-Dimethyl-5a-cholesta-8,24-dien-3-b-ol + NADP; catalysed by Delta(14)-sterol reductase (TM7SF2); EC 1.3.1.70; in Endoplasmic Reticulum Membrane
16. 4,4-Dimethyl-5a-cholesta-8,24-dien-3-b-ol + 3 Oxygen + 3 NADPH => 4 Water + 4a-Methylzymosterol-4-carboxylic acid + 3 NADP; catalysed by Methylsterol monooxygenase 1 (MSMO1); EC 1.14.13.72; in Endoplasmic Reticulum Membrane
17. 4a-Methylzymosterol-4-carboxylic acid + NADP => Carbon dioxide + NADPH + 3-Keto-4-methylzymosterol; catalysed by Sterol-4-alpha-carboxylate 3-dehydrogenase, decarboxylating (NSDHL); EC 1.1.1.170; in Endoplasmic Reticulum Membrane
18. NADPH + 3-Keto-4-methylzymosterol => 4a-Methylzymosterol + NADP; catalysed by 3-keto-steroid reductase (HSD17B7); in Endoplasmic Reticulum Membrane
19. 4a-Methylzymosterol => Zymosterol intermediate 2; spontaneous; in Cytoplasm
20. Zymosterol intermediate 2 + NADPH => 5a-Cholest-8-en-3b-ol + NADP; catalysed by Delta(24)-sterol reductase (DHCR24); EC 1.3.1.72; in Endoplasmic Reticulum Membrane
21. Zymosterol intermediate 2 => 5a-Cholesta-7,24-dien-3b-ol; catalysed by 3-beta-hydroxysteroid-Delta(8),Delta(7)-isomerase (EBP); EC 5.3.3.5; in Endoplasmic Reticulum Membrane
22. 5a-Cholesta-7,24-dien-3b-ol + NADPH <=> Lathosterol + NADP; catalysed by Delta(24)-sterol reductase (DHCR24); EC 1.3.1.72; in Endoplasmic Reticulum Membrane
23. Oxygen + Lathosterol + NADPH <=> 2 Water + 7-Dehydrocholesterol + NADP; catalysed by Lathosterol oxidase (SC5D); EC 1.14.21.6; in Endoplasmic Reticulum Membrane
24. 7-Dehydrocholesterol => Vitamin D3; spontaneous; in Cytoplasm
25. 7-Dehydrocholesterol => 8-Dehydrocholesterol; spontaneous; in Cytoplasm
26. NADPH + 7-Dehydrocholesterol => Cholesterol + NADP; catalysed by 3-beta-hydroxysteroid-Delta(8),Delta(7)-isomerase (EBP); EC 5.3.3.5; in Endoplasmic Reticulum Membrane
27. Cholesterol + Fatty acid => Water + Cholesterol Ester; catalysed by Sterol O-acyltransferase 1 (SOAT1) in Peroxisome, Lysosomal acid lipase/cholesteryl ester hydrolase (LIPA); EC 3.1.1.13; in Lysosome
28. Lathosterol => 5a-Cholest-8-en-3b-ol; catalysed by 3-beta-hydroxysteroid-Delta(8),Delta(7)-isomerase (EBP); EC 5.3.3.5; in Endoplasmic Reticulum Membrane
29. 5a-Cholesta-7,24-dien-3b-ol => 7-Dehydrodesmosterol; in Cytoplasm
30. 7-Dehydrodesmosterol + NADPH <=> 7-Dehydrocholesterol + NADP; catalysed by Delta(24)-sterol reductase (DHCR24); EC 1.3.1.72; in Endoplasmic Reticulum Membrane
31. 7-Dehydrodesmosterol => Desmosterol; in Cytoplasm
32. Desmosterol + NADPH <=> Cholesterol + NADP; catalysed by Delta(24)-sterol reductase (DHCR24); EC 1.3.1.72; in Endoplasmic Reticulum Membrane
33. 4,4-Dimethyl-5a-cholesta-8,24-dien-3-b-ol + NADPH => 4,4-Dimethyl-5a-cholesta-8-en-3b-ol + NADP; catalysed by Delta(24)-sterol reductase (DHCR24); EC 1.3.1.72; in Endoplasmic Reticulum Membrane

Linked pathways:
Butyrate Metabolism (SMP0000073) via Acetoacetyl-CoA; Valine, Leucine, and Isoleucine Degradation (SMP0000032) via Acetyl-CoA; Bile Acid Biosynthesis (SMP0000035) via Cholesterol; Fatty Acid Metabolism (SMP0000051) via Acetyl-CoA; Tryptophan Metabolism (SMP0000063) via Acetyl-CoA; Pyruvate Metabolism (SMP0000060) via Acetoacetyl-CoA, Acetyl-CoA; Steroidogenesis (SMP0000130) via Cholesterol

Proteins:
Squalene monooxygenase (SQLE, Q14534); Lysosomal acid lipase/cholesteryl ester hydrolase (LIPA, P38571); Sterol O-acyltransferase 1 (SOAT1, P35610); Acetyl-CoA acetyltransferase, cytosolic (ACAT2, Q9BWD1); Lanosterol 14-alpha demethylase (CYP51A1, Q16850); Sterol-4-alpha-carboxylate 3-dehydrogenase, decarboxylating (NSDHL, Q15738); Squalene synthase (FDFT1, P37268); Methylsterol monooxygenase 1 (MSMO1, Q15800); Delta(14)-sterol reductase (TM7SF2, O76062); Lathosterol oxidase (SC5D, O75845); Lanosterol synthase (LSS, P48449); 3-keto-steroid reductase (HSD17B7, P56937); Farnesyl pyrophosphate synthase (FDPS, P14324); Geranylgeranyl pyrophosphate synthase (GGPS1, O95749); Mevalonate kinase (MVK, Q03426); Isopentenyl-diphosphate Delta-isomerase 1 (IDI1, Q13907); 3-beta-hydroxysteroid-Delta(8),Delta(7)-isomerase (EBP, Q15125); Delta(24)-sterol reductase (DHCR24, Q15392); Phosphomevalonate kinase (PMVK, Q15126); Diphosphomevalonate decarboxylase (MVD, P53602); 3-hydroxy-3-methylglutaryl-coenzyme A reductase (HMGCR, P04035)

Metabolites:
(S)-2,3-Epoxysqualene; (S)-5-Diphosphomevalonic acid; 24,25-Dihydrolanosterol; 3-Hydroxy-3-methylglutaryl-CoA; 3-Keto-4-methylzymosterol; 4,4-Dimethyl-5a-cholesta-8,24-dien-3-b-ol; 4,4-Dimethyl-5a-cholesta-8-en-3b-ol; 4,4-Dimethylcholesta-8,14,24-trienol; 4a-Methylzymosterol; 4a-Methylzymosterol-4-carboxylic acid; 5a-Cholest-8-en-3b-ol; 5a-Cholesta-7,24-dien-3b-ol; 7-Dehydrocholesterol; 7-Dehydrodesmosterol; 8-Dehydrocholesterol; Acetoacetyl-CoA; Acetyl-CoA; Adenosine diphosphate; Adenosine triphosphate; Carbon dioxide; Cholesterol; Cholesterol Ester; Coenzyme A; Desmosterol; Dimethylallylpyrophosphate; Farnesyl pyrophosphate; Fatty acid; Formic acid; Geranyl-PP; Isopentenyl pyrophosphate; Lanosterol; Lathosterol; Mevalonic acid; Mevalonic acid-5P; NADP; NADPH; Oxygen; Phosphate; Pyrophosphate; Squalene; Vitamin D3; Water; Zymosterol intermediate 2

References:
PMID 122435, PMID 23485521, PMID 9700186, PMID 12602122, PMID 7911016, PMID 14702039, PMID 14574404, PMID 1358203